Organisms with evidence: Petrotoga mobilis, Persephonella marina, Thermotoga maritima
Source: MetaCyc
The source copy stores no step order; order and directions below are inferred from shared metabolites.

Steps:
1. ADP-α-D-glucose + (R)-glycerate => 2-O-(α-D-glucopyranosyl)-D-glycerate + ADP + H+ (EC 2.4.1.268)
   enzyme: glucosylglycerate synthase [Petrotoga mobilis], encoded by ggs (Pmob_0071); inhibited by Zn2+
   enzyme: glucosylglycerate synthase [Persephonella marina], encoded by ggs (C0QRQ1); cofactors: Mg2+
2. 2-O-(α-D-glucopyranosyl)-D-glycerate + GDP-α-D-mannose <=> H+ + 2-[2-O-(α-D-mannopyranosyl)-(1→2)-α-D-glucopyranosyl]-D-glycerate + GDP
   enzyme: mannosylglucosylglycerate synthase [Thermotoga maritima], encoded by mggS (TM_1230); cofactors: Co2+

Genes (2): ggs, mggS

The pathway described above is: mannosylglucosylglycerate biosynthesis II

Identifier: PWY-6687
Pathway class: Mannosylglucosylglycerate Biosynthesis
Expected taxonomic range: Bacteria
